Source: MetaCyc pathway diagram

Processes:
1. benzaldehyde + NADH + H+ => benzyl alcohol + NAD+
   catalysed by: XylB (needs or is activated by Zn2+) (inhibited by N-ethylmaleimide, NADH)
2. benzoyl-CoA + benzyl alcohol => coenzyme A + benzylbenzoate
   catalysed by: benzoyl-coenzyme A:benzyl alcohol benzoyltransferase (inhibited by Cu2+, Ca2+, Co2+, Zn2+, Mg2+); benzoyl-CoA:alcohol benzoyltransferase; benzoyl-CoA:benzyl alcohol/phenylethanol benzoyltransferase
3. benzylbenzoate => benzyl-6-hydroxy-2-cyclohexene-on-oyl
4. benzyl-6-hydroxy-2-cyclohexene-on-oyl + H2O => benzyl alcohol + H+ + 6-hydroxy-2-cyclohexen-one-carboxylate
5. H2O + NAD+ + benzaldehyde => benzoate + 2 H+ + NADH
   catalysed by: XylC; 4-hydroxybenzaldehyde dehydrogenase; benzaldehyde dehydrogenase (inhibited by benzaldehyde [mitochondrion]); NtnC; benzaldehyde dehydrogenase / benzaldehyde oxidase (inhibited by Cu2+)
6. diphosphate + benzoyl-CoA + AMP => coenzyme A + ATP + benzoate
   catalysed by: benzoate-CoA ligase (aerobic); benzoate-CoA ligase; 3-hydroxybenzoate-CoA ligase / benzoate-CoA ligase; BadA (needs or is activated by Mg2+) (inhibited by benzoyl-CoA); benzoate-CoA ligase (anaerobic); HbaA
7. benzyl alcohol + benzoate + H+ => benzylbenzoate + H2O
8. A(H2) + benzyl-6-hydroxy-2-cyclohexene-on-oyl + O2 => salicyl-6-hydroxy-2-cyclohexene-on-oyl + H2O + A
9. salicyl-6-hydroxy-2-cyclohexene-on-oyl + glucose => H2O + salicortin
10. O2 + NADPH + H+ + benzoate => NADP+ + 6-hydroxy-2-cyclohexen-one-carboxylate
11. 2 NADPH + H+ + 2 O2 + benzaldehyde => 6-hydroxy-2-cyclohexen-one-carboxylate + H2O + 2 NADP+

The pathway described above is: salicortin biosynthesis

Identifier: PWY-6763
